serine protease inhibitor Kazal-type 10/11
KEGG ortholog K23606
Symbol: SPINK10_11

[Functional classification]
- KEGG Orthology (KO) > Brite Hierarchies > Protein families: metabolism > Peptidases and inhibitors
- Peptidases and inhibitors > Peptidase inhibitors > Family I1: Kazal family

[Genes in model organisms]
- Mus musculus (house mouse): Spink10, Spink11
- Rattus norvegicus (rat): Spink10

[Cross-references]
- GO: 0004867

[References]
- Jalkanen J et al. Novel epididymal protease inhibitors with Kazal or WAP family domain. Biochem Biophys Res Commun 349:245-54 (2006) PMID:16930550
